Organism: Homo sapiens
Source: PhosphoSitePlus regulatory sites

Modified sites with a known effect (1):
- S284 phosphorylation: LTFARTPsVCK____ | function: molecular association, regulation; intracellular localization; activity, inhibited | protein binding: Ig-alpha (disrupted) | PMID 30766540

Protein: FCAR (Fc alpha receptor)
Protein type: Immunoglobulin superfamily; Membrane protein, integral
UniProt: P24071
